calmodulin regulated calcium transport

Organisms with evidence: Glycine max
Source: PlantCyc 17.0

Identifier: PWY-6188
Pathway class: Transport
References: PMID 10748247, 10948258, 9422775, 9009223

Summary:
The Ca2+ pumps belong to a large superfamily called P-type ATPases. They are classified into type IIA and type IIB based on their localization in endoplasmic reticulum or plasma membrane [PMID 9422775]. The ER pumps have been described in the Ca2+ transport pathways [PMID 10748247]. This pathway describes the rarer plasma membrane type ATPases which differ from the animal homologs in their subcellular localization and their structure. The ATPases are calmodulin stimulated pumps [PMID 9009223].

Reaction steps:
1. Ca2+ [in] + ATP [in] + H2O [in] => Ca2+ [out] + ADP [in] + phosphate [in] + H+ [in] (EC 7.2.2.10; TRANS-RXN-194)
   enzyme: plasma membrane Ca2+-ATPase [Glycine max], encoded by SCA1; located in plasma membrane (sensu Viridiplantae); evidence: PMID 10948258. Note: A cDNA identifed from soybean, designated SCA1encodes Ca(2+)-ATPase and is located at the plasma membrane. The SCA1p activity of Ca2+ ATPase was increased approximately sixfold by calmodulin. Two calmodulin binding sequences were identified in the N-terminal domain. An N-terminal truncation mutant that deletes sequence through the two calmodulin binding sites was able to complement a yeast mutant that was deficient in two endogenous Ca(2+) pumps.
   enzyme: calcium-transporting ATPase [Arabidopsis thaliana], encoded by AT5G57110, AT3G21180, AT1G07810, AT4G37270, AT1G10130
   enzyme: calcium-transporting ATPase [Arabidopsis thaliana], encoded by AT4G37640; evidence: PMID 9422775. Note: A full-length cDNA that encodes a Ca2+-ATPase was isolated from Arabidopsis and named ACA2. The protein is similar to a plasma membrane-type Ca2+-ATPase, but is missing the usual long C-terminal calmodulin-binding regulatory domain. Instead, it contains a calmodulin-binding sequence within the first 36 residues of its N-terminal domain. ACA2p was expressed in yeast as both a full-length protein and an N-terminal truncation mutant. The truncated protein was fully active and insensitive to calmodulin, while the full product had a low basal activity, but was stimulated 5-fold by calmodulin. Unlike previously characterized calmodulin-regulated Ca2+-ATPases which are located in the plasma membrane, ACA2p is localized to an endomembrane system

Genes (7): SCA1, AT5G57110, AT3G21180, AT1G07810, AT4G37270, AT1G10130, AT4G37640
